A KEGG ortholog group

[Pathways]
  Hedgehog signaling pathway (map04340)

[Diseases]
  Ellis-van Creveld syndrome (H00503)
  Acrofacial dysostosis (H01376)
  Weyers acrofacial dysostosis (H02158)

[Functional classification]
  KEGG Orthology (KO) > Brite Hierarchies > Protein families: signaling and cellular processes > Cilium and associated proteins
  Cilium and associated proteins > Primary cilia and associated proteins > EVC complex

Name of this ortholog: ellis van creveld syndrome protein 1
KEGG ortholog K19605
Symbol: EVC1

[Genes in model organisms]
  Homo sapiens (human): EVC
  Mus musculus (house mouse): Evc
  Rattus norvegicus (rat): Evc

[References]
  Ginns EI et al. Disruption of sonic hedgehog signaling in Ellis-van Creveld dwarfism confers protection against bipolar affective disorder. Mol Psychiatry 20:1212-8 (2015) doi:10.1038/mp.2014.118
  Pusapati GV et al. EFCAB7 and IQCE regulate hedgehog signaling by tethering the EVC-EVC2 complex to the base of primary cilia. Dev Cell 28:483-96 (2014) doi:10.1016/j.devcel.2014.01.021
